TMEM222 (Homo sapiens): relations recorded in Comparative Toxicogenomics Database
Pathway Commons computed the links between genes from records about chemicals. Many just mean that two genes share a chemical or a treatment in the cited papers.

TMEM222 has its state changed by CYP2A6 [PMID 23825647].
TMEM222 is affected by 5-aza-2'-deoxycytidine [PMID 23300844]; N(alpha)-methyl-L-tryptophan [PMID 31054353]; Nicotine [PMID 23825647]; Selenium [PMID 19244175]; Vitamin E [PMID 19244175]; aristolochic acid A [PMID 33212167]; benzo[a]pyrene [PMID 27901495]; benzo[a]pyrene diol epoxide I [PMID 19150397]; caffeine [PMID 35688186]; cisplatin [PMID 23300844]; cobalt dichloride [PMID 19376846]; decabromodiphenyl ether [PMID 24834073]; diethylstilbestrol [PMID 36621641]; quercetin [PMID 21632981]; valproic acid [PMID 29154799].